ARHGDIG: pathway-derived functional interactions
Reactome functional interaction network. Organism: Homo sapiens.

ARHGDIG is functionally linked, without direction, to [same complex, shared input] CDC42, RHOA, RHOB, RHOG, RHOH.